maltolyl p-coumarate
Homo sapiens, Comparative Toxicogenomics Database, MeSH C524754

Maltolyl p-coumarate results in decreased susceptibility to protein modified form:
- APP (PMID 17600377)

Interactions in context:
- maltolyl p-coumarate inhibits the reaction [APP protein modified form results in increased activity of CASP3 protein] (PMID 17600377)
